Equation: (1R,6S)-1,6-dihydroxy-4-methylcyclohexa-2,4-diene-1-carboxylate + NAD(+) = 4-methylcatechol + CO2 + NADH
Participants:
- (1R,6S)-1,6-dihydroxy-4-methylcyclohexa-2,4-diene-1-carboxylate: CHEBI:58768; formula C8H9O4, charge -1; SMILES CC1=C[C@H](O)[C@@](O)(C(=O)[O-])C=C1
- NAD(+) [NAD(1−)]: CHEBI:57540; formula C21H26N7O14P2, charge -1; SMILES NC(=O)c1ccc[n+]([C@@H]2O[C@H](COP(=O)([O-])OP(=O)([O-])OC[C@H]3O[C@@H](n4cnc5c(N)ncnc54)[C@H](O)[C@@H]3O)[C@@H](O)[C@H]2O)c1
- 4-methylcatechol: CHEBI:17254; formula C7H8O2, charge 0; SMILES Cc1ccc(O)c(O)c1
- CO2 [carbon dioxide]: CHEBI:16526; formula CO2, charge 0; SMILES O=C=O
- NADH [NADH(2−)]: CHEBI:57945; formula C21H27N7O14P2, charge -2; SMILES NC(=O)C1=CN([C@@H]2O[C@H](COP(=O)([O-])OP(=O)([O-])OC[C@H]3O[C@@H](n4cnc5c(N)ncnc54)[C@H](O)[C@@H]3O)[C@@H](O)[C@H]2O)C=CC1
Reaction SMILES (left to right): CC1=C[C@H](O)[C@@](O)(C(=O)[O-])C=C1.NC(=O)C1=CC=C[N+]([C@@H]2O[C@H](COP(=O)([O-])OP(=O)([O-])OC[C@H]3O[C@@H](N4C=NC5=C4N=CN=C5N)[C@H](O)[C@@H]3O)[C@@H](O)[C@H]2O)=C1>>CC1=CC(O)=C(O)C=C1.O=C=O.NC(=O)C1=CN([C@@H]2O[C@H](COP(=O)([O-])OP(=O)([O-])OC[C@H]3O[C@@H](N4C=NC5=C4N=CN=C5N)[C@H](O)[C@@H]3O)[C@@H](O)[C@H]2O)C=CC1
Status: approved, chemically balanced.

Literature: PMID:3711022

Enzyme classification: EC 1.3.1.67, cis-1,2-dihydroxy-4-methylcyclohexa-3,5-diene-1-carboxylate dehydrogenase
Cross-references: MetaCyc 1.3.1.67-RXN; KEGG R05292
Rhea entry RHEA:24228.
